Curated chemical-gene interactions, Comparative Toxicogenomics Database
Organism: Sus scrofa

Effects on cell and tissue processes:
- [deoxynivalenol affects regulation of metabolic process] which results in increased abundance of the compound metabolite, in Serum (PMID 35307453)

Compound: rimiterol (MeSH C084590)
